Peptidoglycan biosynthesis in Leifsonia xyli subsp. xyli (strain CTCB07)

Class: Cell wall biogenesis

Member: Phospho-N-acetylmuramoyl-pentapeptide-transferase, gene mraY (Lxx15290), UniProt Q6AE61, EC 2.7.8.13
  UDP-N-acetyl-alpha-D-muramoyl-L-alanyl-gamma-D-glutamyl-meso-2,6-diaminopimeloyl-D-alanyl-D-alanine + di-trans,octa-cis-undecaprenyl phosphate = di-trans,octa-cis-undecaprenyl diphospho-N-acetyl-alpha-D-muramoyl-L-alanyl-D-glutamyl-meso-2,6-diaminopimeloyl-D-alanyl-D-alanine + UMP [RHEA:28386]
  Cofactors: Mg(2+)
  Location: Cell membrane; Multi-pass membrane protein
  Evidence for the pathway: by sequence model
Member: UDP-N-acetylenolpyruvoylglucosamine reductase, gene murB (Lxx02830), UniProt Q6AH30, EC 1.3.1.98
  UDP-N-acetyl-alpha-D-muramate + NADP(+) = UDP-N-acetyl-3-O-(1-carboxyvinyl)-alpha-D-glucosamine + NADPH + H(+) [RHEA:12248]
  Cofactors: FAD
  Location: Cytoplasm
  Function: Cell wall formation.
  Evidence for the pathway: by sequence model
Member: UDP-N-acetylmuramate--L-alanine ligase, gene murC (Lxx15250), UniProt Q6AE65, EC 6.3.2.8
  UDP-N-acetyl-alpha-D-muramate + L-alanine + ATP = UDP-N-acetyl-alpha-D-muramoyl-L-alanine + ADP + phosphate + H(+) [RHEA:23372]
  Location: Cytoplasm
  Evidence for the pathway: by sequence model
Member: UDP-N-acetylmuramoylalanine--D-glutamate ligase, gene murD (Lxx15280), UniProt Q6AE62, EC 6.3.2.9
  UDP-N-acetyl-alpha-D-muramoyl-L-alanine + D-glutamate + ATP = UDP-N-acetyl-alpha-D-muramoyl-L-alanyl-D-glutamate + ADP + phosphate + H(+) [RHEA:16429]
  Location: Cytoplasm
  Function: Cell wall formation. Catalyzes the addition of glutamate to the nucleotide precursor UDP-N-acetylmuramoyl-L-alanine (UMA).
  Evidence for the pathway: by sequence model
Member: UDP-N-acetylmuramyl-tripeptide synthetase, gene murE (Lxx15310), UniProt Q6AE59, EC 6.3.2.-
  Location: Cytoplasm
  Function: Catalyzes the addition of an amino acid to the nucleotide precursor UDP-N-acetylmuramoyl-L-alanyl-D-glutamate (UMAG) in the biosynthesis of bacterial cell-wall peptidoglycan.
  Evidence for the pathway: by sequence model
Member: UDP-N-acetylglucosamine--N-acetylmuramyl-(pentapeptide) pyrophosphoryl-undecaprenol N-acetylglucosamine transferase, gene murG (Lxx15260), UniProt Q6AE64, EC 2.4.1.227
  di-trans,octa-cis-undecaprenyl diphospho-N-acetyl-alpha-D-muramoyl-L-alanyl-D-glutamyl-meso-2,6-diaminopimeloyl-D-alanyl-D-alanine + UDP-N-acetyl-alpha-D-glucosamine = di-trans,octa-cis-undecaprenyl diphospho-[N-acetyl-alpha-D-glucosaminyl-(1->4)]-N-acetyl-alpha-D-muramoyl-L-alanyl-D-glutamyl-meso-2,6-diaminopimeloyl-D-alanyl-D-alanine + UDP + H(+) [RHEA:31227]
  Location: Cell membrane; Peripheral membrane protein; Cytoplasmic side
  Evidence for the pathway: by sequence model
Member: Glutamate racemase, gene murI (Lxx13590), UniProt Q6AEK8, EC 5.1.1.3
  L-glutamate = D-glutamate [RHEA:12813]
  Evidence for the pathway: by sequence model
